mevalonate degradation

Source: MetaCyc pathway diagram

Identifier: PWY-5074

Processes:
1. 2 NAD+ + coenzyme A + (R)-mevalonate => 2 NADH + HMG-CoA + 2 H+
   catalysed by: hydroxymethylglutaryl-CoA reductase; MvaA (inhibited by acetoacetate)
2. HMG-CoA => acetoacetate + acetyl-CoA
   catalysed by: HL; LiuE; MvaB (needs or is activated by Mn2+, Mg2+, Cu2+) (inhibited by o-phenanthroline)
